Organism: Homo sapiens

Receptors in cell-cell communication lists:
- GABBR1 (Gamma-aminobutyric acid type B receptor subunit 1): listed by MetaLinksDB; metabolite binding; score 800; metabolite activation

Ligand: Vigabatrin